Organism: Arabidopsis thaliana
Source: PlantGSEA

Genes (15):
- AT3G16530 (Legume lectin family protein)
- AT5G10760 (Eukaryotic aspartyl protease family protein)
- BGL2 (beta-1,3-glucanase 2)
- CP33 (chloroplast RNA-binding protein 33)
- GSTF3 (glutathione S-transferase F3)
- LCR67 (low-molecular-weight cysteine-rich 67)
- PAL1 (PHE ammonia lyase 1)
- PDF1.2 (plant defensin 1.2)
- PNP-A (plant natriuretic peptide A)
- PR1 (pathogenesis-related protein 1)
- PR5 (pathogenesis-related protein 5)
- RLK (receptor-like kinase)
- SAP7 (A20/AN1-like zinc finger family protein)
- WRKY70 (WRKY DNA-binding protein 70)
- YKT61 (SNARE-like superfamily protein)

Set: DELESSERT_35S-ATAF2-1C4NWP_DN
Repressed representative genes differentially expressed in 35S:atAF2-1C4NWP (Table1 PubmedID:16115070)
Collection: Literature
